Organism: Pseudomonas aeruginosa PAO1
Location: Cytoplasmic
General function: carbohydrate metabolic process
Specific function: catalytic activity, cation binding

## Reactions
Maltodextrins => MALTOOLIGOSYLTREHALOSE

## Gene Ontology
Function: catalytic activity; cation binding
Process: carbohydrate metabolic process

Protein: probable glycosyl hydrolase (PA2162)